Organism: Pseudomonas paraeruginosa PA7
EC: 6.1.1.19

Reactions catalysed
L-Arginine + tRNA(Arg) + Adenosine triphosphate + Hydrogen Ion => Pyrophosphate + Adenosine monophosphate + L-Arginyl-tRNA(Arg)

Enzyme or complex: arginyl-tRNA synthetase (Arginine--tRNA ligase, argS, UniProt A6VDH2)